MNXR184783: carnitine 3-dehydrogenase

Reaction: NADH (MNXM10) = (R)-carnitine (MNXM1105737) + NAD(+) (MNXM8)
Not balanced or not checked.
Compounds:
- NADH (MNXM10; chebi:57945), C21H27N7O14P2, charge -2, SMILES NC(=O)C1=CN([C@@H]2O[C@H](COP(=O)([O-])OP(=O)([O-])OC[C@H]3O[C@@H](N4C=NC5=C4N=CN=C5N)[C@H](O)[C@@H]3O)[C@@H](O)[C@H]2O)C=CC1
- (R)-carnitine (MNXM1105737; chebi:16347), C7H15NO3, charge 0, SMILES C[N+](C)(C)C[C@H](O)CC(=O)[O-]
- NAD(+) (MNXM8; chebi:57540), C21H26N7O14P2, charge -1, SMILES NC(=O)C1=CC=C[N+]([C@@H]2O[C@H](COP(=O)([O-])OP(=O)([O-])OC[C@H]3O[C@@H](N4C=NC5=C4N=CN=C5N)[C@H](O)[C@@H]3O)[C@@H](O)[C@H]2O)=C1
EC numbers: 1.1.1.108 (carnitine 3-dehydrogenase)

The same reaction in each source database:
- ModelSEED rxn42758: NAD + Carnitine = NADH + H+
